‘ErbB signalling' and ‘TGFB pathway' in the canonical pathway
Inhibition of TGF-β and EGF pathway gene expression and migration of oral carcinoma cells by mucosa-associated lymphoid tissue 1. Y Ohyama, et al. Br J Cancer. 2013 Jul 9;109(1):207-214. PMC3708584, F3

‘ErbB signalling' and ‘TGF-β pathway' in the canonical pathway. Functional interacting network among gene data sets was uploaded in the Ingenuity Pathway Analysis tool and the network of ‘ErbB Signalling (A)' and ‘TGF-β pathway (B)'. Genes from our data set and falling in this network were shown in either red (upregulated) or green (downregulated).

Possible Homo sapiens genes, matched automatically to the figure's text: BTC, NRG3, NRG4, HBEGF, EGF, ERBB4, GRB2, PDK1, MTOR, JUN, NODAL, PITX2, GSC
Possible Mus musculus genes, matched automatically to the figure's text: Btc, Nrg3, Nrg4, Hbegf, Egf, Erbb4, Erbb2, Grb2, ba, Pdk1, Mtor, Jun, Nodal, Smad7, Pitx2, Gsc
